Taz1p (UniProt N1NWI7) (part 7 of 35)

Organism: Saccharomyces cerevisiae S288C

Reactions:
2-MLCL(12:0/14:0/18:1(9Z)/0:0) => CL(12:0/14:0/18:1(9Z)/18:1(9Z))
2-MLCL(12:0/14:0/18:1(9Z)/0:0) => CL(12:0/14:0/18:1(9Z)/20:0)
2-MLCL(12:0/14:0/18:1(9Z)/0:0) => CL(12:0/14:0/18:1(9Z)/20:1(11Z))
2-MLCL(12:0/14:0/18:1(9Z)/0:0) => CL(12:0/14:0/18:1(9Z)/20:1(13Z))
2-MLCL(12:0/14:0/18:1(9Z)/0:0) => CL(12:0/14:0/18:1(9Z)/22:0)
2-MLCL(12:0/14:0/18:1(9Z)/0:0) => CL(12:0/14:0/18:1(9Z)/22:1(11Z))
2-MLCL(12:0/14:0/18:1(9Z)/0:0) => CL(12:0/14:0/18:1(9Z)/22:1(9Z))
2-MLCL(12:0/14:0/18:1(9Z)/0:0) => CL(12:0/14:0/18:1(9Z)/24:0)
2-MLCL(12:0/14:0/18:1(9Z)/0:0) => CL(12:0/14:0/18:1(9Z)/24:1(11Z))
2-MLCL(12:0/14:0/18:1(9Z)/0:0) => CL(12:0/14:0/18:1(9Z)/24:1(9Z))
2-MLCL(12:0/14:0/18:1(9Z)/0:0) => CL(12:0/14:0/18:1(9Z)/26:0)
2-MLCL(12:0/14:0/18:1(9Z)/0:0) => CL(12:0/14:0/18:1(9Z)/26:1(11Z))
2-MLCL(12:0/14:0/18:1(9Z)/0:0) => CL(12:0/14:0/18:1(9Z)/26:1(9Z))
2-MLCL(12:0/14:0/18:1(9Z)/0:0) => CL(12:0/14:0/18:1(9Z)/28:0)
2-MLCL(12:0/14:0/18:1(9Z)/0:0) => CL(12:0/14:0/18:1(9Z)/28:1(11Z))
2-MLCL(12:0/14:0/18:1(9Z)/0:0) => CL(12:0/14:0/18:1(9Z)/28:1(9Z))
2-MLCL(14:0/20:0/20:0/0:0) => CL(12:0/14:0/20:0/20:0)
2-MLCL(12:0/14:0/20:0/0:0) => CL(12:0/14:0/20:0/20:1(11Z))
2-MLCL(12:0/14:0/20:0/0:0) => CL(12:0/14:0/20:0/20:1(13Z))
2-MLCL(14:0/20:0/22:0/0:0) => CL(12:0/14:0/20:0/22:0)
2-MLCL(12:0/14:0/20:0/0:0) => CL(12:0/14:0/20:0/22:1(11Z))
2-MLCL(12:0/14:0/20:0/0:0) => CL(12:0/14:0/20:0/22:1(9Z))
2-MLCL(12:0/14:0/20:0/0:0) => CL(12:0/14:0/20:0/24:0)
2-MLCL(12:0/14:0/20:0/0:0) => CL(12:0/14:0/20:0/24:1(11Z))
2-MLCL(12:0/14:0/20:0/0:0) => CL(12:0/14:0/20:0/24:1(9Z))
2-MLCL(12:0/14:0/20:0/0:0) => CL(12:0/14:0/20:0/26:0)
2-MLCL(12:0/14:0/20:0/0:0) => CL(12:0/14:0/20:0/26:1(11Z))
2-MLCL(12:0/14:0/20:0/0:0) => CL(12:0/14:0/20:0/26:1(9Z))
2-MLCL(12:0/14:0/20:1(11Z)/0:0) => CL(12:0/14:0/20:1(11Z)/20:1(11Z))
2-MLCL(12:0/14:0/20:1(11Z)/0:0) => CL(12:0/14:0/20:1(11Z)/20:1(13Z))
2-MLCL(12:0/14:0/20:1(11Z)/0:0) => CL(12:0/14:0/20:1(11Z)/22:0)
2-MLCL(12:0/14:0/20:1(11Z)/0:0) => CL(12:0/14:0/20:1(11Z)/22:1(11Z))
2-MLCL(12:0/14:0/20:1(11Z)/0:0) => CL(12:0/14:0/20:1(11Z)/22:1(9Z))
2-MLCL(12:0/14:0/20:1(11Z)/0:0) => CL(12:0/14:0/20:1(11Z)/24:0)
2-MLCL(12:0/14:0/20:1(11Z)/0:0) => CL(12:0/14:0/20:1(11Z)/24:1(11Z))
2-MLCL(12:0/14:0/20:1(11Z)/0:0) => CL(12:0/14:0/20:1(11Z)/24:1(9Z))
2-MLCL(12:0/14:0/20:1(11Z)/0:0) => CL(12:0/14:0/20:1(11Z)/26:0)
2-MLCL(12:0/14:0/20:1(11Z)/0:0) => CL(12:0/14:0/20:1(11Z)/26:1(11Z))
2-MLCL(12:0/14:0/20:1(11Z)/0:0) => CL(12:0/14:0/20:1(11Z)/26:1(9Z))
2-MLCL(16:0/16:0/16:0/0:0) => CL(12:0/14:0/20:1(13Z)/20:1(11Z))
2-MLCL(16:0/16:0/16:0/0:0) => CL(12:0/14:0/20:1(13Z)/20:1(13Z))
2-MLCL(16:0/16:0/16:0/0:0) => CL(12:0/14:0/20:1(13Z)/22:0)
2-MLCL(16:0/16:0/16:0/0:0) => CL(12:0/14:0/20:1(13Z)/22:1(11Z))
2-MLCL(16:0/16:0/16:0/0:0) => CL(12:0/14:0/20:1(13Z)/22:1(9Z))
2-MLCL(16:0/16:0/16:0/0:0) => CL(12:0/14:0/20:1(13Z)/24:0)
2-MLCL(16:0/16:0/16:0/0:0) => CL(12:0/14:0/20:1(13Z)/24:1(11Z))
2-MLCL(16:0/16:0/16:0/0:0) => CL(12:0/14:0/20:1(13Z)/24:1(9Z))
2-MLCL(16:0/16:0/16:0/0:0) => CL(12:0/14:0/20:1(13Z)/26:0)
2-MLCL(16:0/16:0/16:0/0:0) => CL(12:0/14:0/20:1(13Z)/26:1(11Z))
2-MLCL(16:0/16:0/16:0/0:0) => CL(12:0/14:0/20:1(13Z)/26:1(9Z))
2-MLCL(12:0/14:0/22:0/0:0) => CL(12:0/14:0/22:0/22:0)
2-MLCL(12:0/14:0/22:0/0:0) => CL(12:0/14:0/22:0/22:1(11Z))
2-MLCL(12:0/14:0/22:0/0:0) => CL(12:0/14:0/22:0/22:1(9Z))
2-MLCL(12:0/14:0/22:0/0:0) => CL(12:0/14:0/22:0/24:0)
2-MLCL(12:0/14:0/22:0/0:0) => CL(12:0/14:0/22:0/24:1(11Z))
2-MLCL(12:0/14:0/22:0/0:0) => CL(12:0/14:0/22:0/24:1(9Z))
2-MLCL(16:0/16:0/16:0/0:0) => CL(12:0/14:0/22:1(11Z)/22:1(11Z))
2-MLCL(16:0/16:0/16:0/0:0) => CL(12:0/14:0/22:1(11Z)/22:1(9Z))
2-MLCL(16:0/16:0/16:0/0:0) => CL(12:0/14:0/22:1(11Z)/24:0)
2-MLCL(16:0/16:0/16:0/0:0) => CL(12:0/14:0/22:1(11Z)/24:1(11Z))
2-MLCL(16:0/16:0/16:0/0:0) => CL(12:0/14:0/22:1(11Z)/24:1(9Z))
2-MLCL(16:0/16:0/16:0/0:0) => CL(12:0/14:0/22:1(9Z)/22:1(11Z))
2-MLCL(16:0/16:0/16:0/0:0) => CL(12:0/14:0/22:1(9Z)/22:1(9Z))
2-MLCL(16:0/16:0/16:0/0:0) => CL(12:0/14:0/22:1(9Z)/24:0)
2-MLCL(16:0/16:0/16:0/0:0) => CL(12:0/14:0/22:1(9Z)/24:1(11Z))
2-MLCL(16:0/16:0/16:0/0:0) => CL(12:0/14:0/22:1(9Z)/24:1(9Z))
2-MLCL(16:0/16:0/16:0/0:0) => CL(12:0/14:0/23:1(11Z)/23:1(11Z))
2-MLCL(16:0/16:0/16:0/0:0) => CL(12:0/14:0/23:1(11Z)/23:1(9Z))
2-MLCL(16:0/16:0/16:0/0:0) => CL(12:0/14:0/23:1(9Z)/23:1(11Z))
2-MLCL(16:0/16:0/16:0/0:0) => CL(12:0/14:0/23:1(9Z)/23:1(9Z))
2-MLCL(16:0/16:0/16:0/0:0) => CL(12:0/14:1(11Z)/14:1(11Z)/20:0)
2-MLCL(16:0/16:0/16:0/0:0) => CL(12:0/14:1(11Z)/14:1(11Z)/20:1(11Z))
2-MLCL(16:0/16:0/16:0/0:0) => CL(12:0/14:1(11Z)/14:1(11Z)/20:1(13Z))
2-MLCL(16:0/16:0/16:0/0:0) => CL(12:0/14:1(11Z)/14:1(11Z)/22:0)
2-MLCL(16:0/16:0/16:0/0:0) => CL(12:0/14:1(11Z)/14:1(11Z)/22:1(11Z))
2-MLCL(16:0/16:0/16:0/0:0) => CL(12:0/14:1(11Z)/14:1(11Z)/22:1(9Z))
2-MLCL(16:0/16:0/16:0/0:0) => CL(12:0/14:1(11Z)/14:1(11Z)/24:0)
2-MLCL(16:0/16:0/16:0/0:0) => CL(12:0/14:1(11Z)/14:1(11Z)/24:1(11Z))
2-MLCL(16:0/16:0/16:0/0:0) => CL(12:0/14:1(11Z)/14:1(11Z)/24:1(9Z))
2-MLCL(16:0/16:0/16:0/0:0) => CL(12:0/14:1(11Z)/14:1(11Z)/26:0)
2-MLCL(16:0/16:0/16:0/0:0) => CL(12:0/14:1(11Z)/14:1(11Z)/26:1(11Z))
2-MLCL(16:0/16:0/16:0/0:0) => CL(12:0/14:1(11Z)/14:1(11Z)/26:1(9Z))
2-MLCL(16:0/16:0/16:0/0:0) => CL(12:0/14:1(11Z)/14:1(11Z)/28:0)
2-MLCL(16:0/16:0/16:0/0:0) => CL(12:0/14:1(11Z)/14:1(11Z)/28:1(11Z))
2-MLCL(16:0/16:0/16:0/0:0) => CL(12:0/14:1(11Z)/14:1(11Z)/28:1(9Z))
2-MLCL(16:0/16:0/16:0/0:0) => CL(12:0/14:1(11Z)/14:1(11Z)/30:0)
2-MLCL(16:0/16:0/16:0/0:0) => CL(12:0/14:1(11Z)/14:1(9Z)/20:0)
2-MLCL(16:0/16:0/16:0/0:0) => CL(12:0/14:1(11Z)/14:1(9Z)/20:1(11Z))
2-MLCL(16:0/16:0/16:0/0:0) => CL(12:0/14:1(11Z)/14:1(9Z)/20:1(13Z))
2-MLCL(16:0/16:0/16:0/0:0) => CL(12:0/14:1(11Z)/14:1(9Z)/22:0)
2-MLCL(16:0/16:0/16:0/0:0) => CL(12:0/14:1(11Z)/14:1(9Z)/22:1(11Z))
2-MLCL(16:0/16:0/16:0/0:0) => CL(12:0/14:1(11Z)/14:1(9Z)/22:1(9Z))
2-MLCL(16:0/16:0/16:0/0:0) => CL(12:0/14:1(11Z)/14:1(9Z)/24:0)
2-MLCL(16:0/16:0/16:0/0:0) => CL(12:0/14:1(11Z)/14:1(9Z)/24:1(11Z))
2-MLCL(16:0/16:0/16:0/0:0) => CL(12:0/14:1(11Z)/14:1(9Z)/24:1(9Z))
2-MLCL(16:0/16:0/16:0/0:0) => CL(12:0/14:1(11Z)/14:1(9Z)/26:0)
2-MLCL(16:0/16:0/16:0/0:0) => CL(12:0/14:1(11Z)/14:1(9Z)/26:1(11Z))
2-MLCL(16:0/16:0/16:0/0:0) => CL(12:0/14:1(11Z)/14:1(9Z)/26:1(9Z))
2-MLCL(16:0/16:0/16:0/0:0) => CL(12:0/14:1(11Z)/14:1(9Z)/28:0)
2-MLCL(16:0/16:0/16:0/0:0) => CL(12:0/14:1(11Z)/14:1(9Z)/28:1(11Z))
2-MLCL(16:0/16:0/16:0/0:0) => CL(12:0/14:1(11Z)/14:1(9Z)/28:1(9Z))
2-MLCL(16:0/16:0/16:0/0:0) => CL(12:0/14:1(11Z)/14:1(9Z)/30:0)
2-MLCL(16:0/16:0/16:0/0:0) => CL(12:0/14:1(11Z)/15:0/23:1(11Z))
2-MLCL(16:0/16:0/16:0/0:0) => CL(12:0/14:1(11Z)/15:0/23:1(9Z))
2-MLCL(16:0/16:0/16:0/0:0) => CL(12:0/14:1(11Z)/15:0/25:0)
2-MLCL(16:0/16:0/16:0/0:0) => CL(12:0/14:1(11Z)/15:0/25:1(11Z))
2-MLCL(16:0/16:0/16:0/0:0) => CL(12:0/14:1(11Z)/15:0/25:1(9Z))
2-MLCL(16:0/16:0/16:0/0:0) => CL(12:0/14:1(11Z)/15:0/27:0)
2-MLCL(16:0/16:0/16:0/0:0) => CL(12:0/14:1(11Z)/15:0/27:1(11Z))
2-MLCL(16:0/16:0/16:0/0:0) => CL(12:0/14:1(11Z)/15:0/27:1(9Z))
2-MLCL(16:0/16:0/16:0/0:0) => CL(12:0/14:1(11Z)/15:0/29:0)
2-MLCL(16:0/16:0/16:0/0:0) => CL(12:0/14:1(11Z)/15:1(11Z)/23:1(11Z))
2-MLCL(16:0/16:0/16:0/0:0) => CL(12:0/14:1(11Z)/15:1(11Z)/23:1(9Z))
2-MLCL(16:0/16:0/16:0/0:0) => CL(12:0/14:1(11Z)/15:1(11Z)/25:0)
2-MLCL(16:0/16:0/16:0/0:0) => CL(12:0/14:1(11Z)/15:1(11Z)/25:1(11Z))
2-MLCL(16:0/16:0/16:0/0:0) => CL(12:0/14:1(11Z)/15:1(11Z)/25:1(9Z))
2-MLCL(16:0/16:0/16:0/0:0) => CL(12:0/14:1(11Z)/15:1(11Z)/27:0)
2-MLCL(16:0/16:0/16:0/0:0) => CL(12:0/14:1(11Z)/15:1(11Z)/27:1(11Z))
2-MLCL(16:0/16:0/16:0/0:0) => CL(12:0/14:1(11Z)/15:1(11Z)/27:1(9Z))
2-MLCL(16:0/16:0/16:0/0:0) => CL(12:0/14:1(11Z)/15:1(11Z)/29:0)
2-MLCL(16:0/16:0/16:0/0:0) => CL(12:0/14:1(11Z)/15:1(9Z)/23:1(11Z))
2-MLCL(16:0/16:0/16:0/0:0) => CL(12:0/14:1(11Z)/15:1(9Z)/23:1(9Z))
2-MLCL(16:0/16:0/16:0/0:0) => CL(12:0/14:1(11Z)/15:1(9Z)/25:0)
2-MLCL(16:0/16:0/16:0/0:0) => CL(12:0/14:1(11Z)/15:1(9Z)/25:1(11Z))
2-MLCL(16:0/16:0/16:0/0:0) => CL(12:0/14:1(11Z)/15:1(9Z)/25:1(9Z))
2-MLCL(16:0/16:0/16:0/0:0) => CL(12:0/14:1(11Z)/15:1(9Z)/27:0)
2-MLCL(16:0/16:0/16:0/0:0) => CL(12:0/14:1(11Z)/15:1(9Z)/27:1(11Z))
2-MLCL(16:0/16:0/16:0/0:0) => CL(12:0/14:1(11Z)/15:1(9Z)/27:1(9Z))
2-MLCL(16:0/16:0/16:0/0:0) => CL(12:0/14:1(11Z)/15:1(9Z)/29:0)
2-MLCL(16:0/16:0/16:0/0:0) => CL(12:0/14:1(11Z)/16:0/18:0)
2-MLCL(16:0/16:0/16:0/0:0) => CL(12:0/14:1(11Z)/16:0/18:1(11Z))
2-MLCL(16:0/16:0/16:0/0:0) => CL(12:0/14:1(11Z)/16:0/18:1(9Z))
2-MLCL(16:0/16:0/16:0/0:0) => CL(12:0/14:1(11Z)/16:0/20:0)
2-MLCL(16:0/16:0/16:0/0:0) => CL(12:0/14:1(11Z)/16:0/20:1(11Z))
2-MLCL(16:0/16:0/16:0/0:0) => CL(12:0/14:1(11Z)/16:0/20:1(13Z))
2-MLCL(16:0/16:0/16:0/0:0) => CL(12:0/14:1(11Z)/16:0/22:0)
2-MLCL(16:0/16:0/16:0/0:0) => CL(12:0/14:1(11Z)/16:0/22:1(11Z))
2-MLCL(16:0/16:0/16:0/0:0) => CL(12:0/14:1(11Z)/16:0/22:1(9Z))
2-MLCL(16:0/16:0/16:0/0:0) => CL(12:0/14:1(11Z)/16:0/24:0)
2-MLCL(16:0/16:0/16:0/0:0) => CL(12:0/14:1(11Z)/16:0/24:1(11Z))
2-MLCL(16:0/16:0/16:0/0:0) => CL(12:0/14:1(11Z)/16:0/24:1(9Z))
2-MLCL(16:0/16:0/16:0/0:0) => CL(12:0/14:1(11Z)/16:0/26:0)
2-MLCL(16:0/16:0/16:0/0:0) => CL(12:0/14:1(11Z)/16:0/26:1(11Z))
2-MLCL(16:0/16:0/16:0/0:0) => CL(12:0/14:1(11Z)/16:0/26:1(9Z))
2-MLCL(16:0/16:0/16:0/0:0) => CL(12:0/14:1(11Z)/16:0/28:0)
2-MLCL(16:0/16:0/16:0/0:0) => CL(12:0/14:1(11Z)/16:0/28:1(11Z))
2-MLCL(16:0/16:0/16:0/0:0) => CL(12:0/14:1(11Z)/16:0/28:1(9Z))
2-MLCL(16:0/16:0/16:0/0:0) => CL(12:0/14:1(11Z)/16:0/30:0)
2-MLCL(16:0/16:0/16:0/0:0) => CL(12:0/14:1(11Z)/16:1(11Z)/18:0)
2-MLCL(16:0/16:0/16:0/0:0) => CL(12:0/14:1(11Z)/16:1(11Z)/18:1(11Z))
2-MLCL(16:0/16:0/16:0/0:0) => CL(12:0/14:1(11Z)/16:1(11Z)/18:1(9Z))
2-MLCL(16:0/16:0/16:0/0:0) => CL(12:0/14:1(11Z)/16:1(11Z)/20:0)
2-MLCL(16:0/16:0/16:0/0:0) => CL(12:0/14:1(11Z)/16:1(11Z)/20:1(11Z))
2-MLCL(16:0/16:0/16:0/0:0) => CL(12:0/14:1(11Z)/16:1(11Z)/20:1(13Z))
2-MLCL(16:0/16:0/16:0/0:0) => CL(12:0/14:1(11Z)/16:1(11Z)/22:0)
2-MLCL(16:0/16:0/16:0/0:0) => CL(12:0/14:1(11Z)/16:1(11Z)/22:1(11Z))
2-MLCL(16:0/16:0/16:0/0:0) => CL(12:0/14:1(11Z)/16:1(11Z)/22:1(9Z))
2-MLCL(16:0/16:0/16:0/0:0) => CL(12:0/14:1(11Z)/16:1(11Z)/24:0)
2-MLCL(16:0/16:0/16:0/0:0) => CL(12:0/14:1(11Z)/16:1(11Z)/24:1(11Z))
2-MLCL(16:0/16:0/16:0/0:0) => CL(12:0/14:1(11Z)/16:1(11Z)/24:1(9Z))
2-MLCL(16:0/16:0/16:0/0:0) => CL(12:0/14:1(11Z)/16:1(11Z)/26:0)
2-MLCL(16:0/16:0/16:0/0:0) => CL(12:0/14:1(11Z)/16:1(11Z)/26:1(11Z))
2-MLCL(16:0/16:0/16:0/0:0) => CL(12:0/14:1(11Z)/16:1(11Z)/26:1(9Z))
2-MLCL(16:0/16:0/16:0/0:0) => CL(12:0/14:1(11Z)/16:1(11Z)/28:0)
2-MLCL(16:0/16:0/16:0/0:0) => CL(12:0/14:1(11Z)/16:1(11Z)/28:1(11Z))
2-MLCL(16:0/16:0/16:0/0:0) => CL(12:0/14:1(11Z)/16:1(11Z)/28:1(9Z))
2-MLCL(16:0/16:0/16:0/0:0) => CL(12:0/14:1(11Z)/16:1(11Z)/30:0)
2-MLCL(16:0/16:0/16:0/0:0) => CL(12:0/14:1(11Z)/16:1(9Z)/18:0)
2-MLCL(16:0/16:0/16:0/0:0) => CL(12:0/14:1(11Z)/16:1(9Z)/18:1(11Z))
2-MLCL(16:0/16:0/16:0/0:0) => CL(12:0/14:1(11Z)/16:1(9Z)/18:1(9Z))
2-MLCL(16:0/16:0/16:0/0:0) => CL(12:0/14:1(11Z)/16:1(9Z)/20:0)
2-MLCL(16:0/16:0/16:0/0:0) => CL(12:0/14:1(11Z)/16:1(9Z)/20:1(11Z))
2-MLCL(16:0/16:0/16:0/0:0) => CL(12:0/14:1(11Z)/16:1(9Z)/20:1(13Z))
2-MLCL(16:0/16:0/16:0/0:0) => CL(12:0/14:1(11Z)/16:1(9Z)/22:0)
2-MLCL(16:0/16:0/16:0/0:0) => CL(12:0/14:1(11Z)/16:1(9Z)/22:1(11Z))
2-MLCL(16:0/16:0/16:0/0:0) => CL(12:0/14:1(11Z)/16:1(9Z)/22:1(9Z))
2-MLCL(16:0/16:0/16:0/0:0) => CL(12:0/14:1(11Z)/16:1(9Z)/24:0)
2-MLCL(16:0/16:0/16:0/0:0) => CL(12:0/14:1(11Z)/16:1(9Z)/24:1(11Z))
2-MLCL(16:0/16:0/16:0/0:0) => CL(12:0/14:1(11Z)/16:1(9Z)/24:1(9Z))
2-MLCL(16:0/16:0/16:0/0:0) => CL(12:0/14:1(11Z)/16:1(9Z)/26:0)
2-MLCL(16:0/16:0/16:0/0:0) => CL(12:0/14:1(11Z)/16:1(9Z)/26:1(11Z))
2-MLCL(16:0/16:0/16:0/0:0) => CL(12:0/14:1(11Z)/16:1(9Z)/26:1(9Z))
2-MLCL(16:0/16:0/16:0/0:0) => CL(12:0/14:1(11Z)/16:1(9Z)/28:0)
2-MLCL(16:0/16:0/16:0/0:0) => CL(12:0/14:1(11Z)/16:1(9Z)/28:1(11Z))
2-MLCL(16:0/16:0/16:0/0:0) => CL(12:0/14:1(11Z)/16:1(9Z)/28:1(9Z))
2-MLCL(16:0/16:0/16:0/0:0) => CL(12:0/14:1(11Z)/16:1(9Z)/30:0)
2-MLCL(16:0/16:0/16:0/0:0) => CL(12:0/14:1(11Z)/18:0/18:0)
2-MLCL(16:0/16:0/16:0/0:0) => CL(12:0/14:1(11Z)/18:0/18:1(11Z))
2-MLCL(16:0/16:0/16:0/0:0) => CL(12:0/14:1(11Z)/18:0/18:1(9Z))
2-MLCL(16:0/16:0/16:0/0:0) => CL(12:0/14:1(11Z)/18:0/20:0)
2-MLCL(16:0/16:0/16:0/0:0) => CL(12:0/14:1(11Z)/18:0/20:1(11Z))
2-MLCL(16:0/16:0/16:0/0:0) => CL(12:0/14:1(11Z)/18:0/20:1(13Z))
2-MLCL(16:0/16:0/16:0/0:0) => CL(12:0/14:1(11Z)/18:0/22:0)
2-MLCL(16:0/16:0/16:0/0:0) => CL(12:0/14:1(11Z)/18:0/22:1(11Z))
2-MLCL(16:0/16:0/16:0/0:0) => CL(12:0/14:1(11Z)/18:0/22:1(9Z))
2-MLCL(16:0/16:0/16:0/0:0) => CL(12:0/14:1(11Z)/18:0/24:0)
2-MLCL(16:0/16:0/16:0/0:0) => CL(12:0/14:1(11Z)/18:0/24:1(11Z))
2-MLCL(16:0/16:0/16:0/0:0) => CL(12:0/14:1(11Z)/18:0/24:1(9Z))
2-MLCL(16:0/16:0/16:0/0:0) => CL(12:0/14:1(11Z)/18:0/26:0)
2-MLCL(16:0/16:0/16:0/0:0) => CL(12:0/14:1(11Z)/18:0/26:1(11Z))
2-MLCL(16:0/16:0/16:0/0:0) => CL(12:0/14:1(11Z)/18:0/26:1(9Z))
2-MLCL(16:0/16:0/16:0/0:0) => CL(12:0/14:1(11Z)/18:0/28:0)
2-MLCL(16:0/16:0/16:0/0:0) => CL(12:0/14:1(11Z)/18:0/28:1(11Z))
2-MLCL(16:0/16:0/16:0/0:0) => CL(12:0/14:1(11Z)/18:0/28:1(9Z))
2-MLCL(16:0/16:0/16:0/0:0) => CL(12:0/14:1(11Z)/18:1(11Z)/18:1(11Z))
2-MLCL(16:0/16:0/16:0/0:0) => CL(12:0/14:1(11Z)/18:1(11Z)/18:1(9Z))
2-MLCL(16:0/16:0/16:0/0:0) => CL(12:0/14:1(11Z)/18:1(11Z)/20:0)
2-MLCL(16:0/16:0/16:0/0:0) => CL(12:0/14:1(11Z)/18:1(11Z)/20:1(11Z))
2-MLCL(16:0/16:0/16:0/0:0) => CL(12:0/14:1(11Z)/18:1(11Z)/20:1(13Z))
2-MLCL(16:0/16:0/16:0/0:0) => CL(12:0/14:1(11Z)/18:1(11Z)/22:0)
2-MLCL(16:0/16:0/16:0/0:0) => CL(12:0/14:1(11Z)/18:1(11Z)/22:1(11Z))
2-MLCL(16:0/16:0/16:0/0:0) => CL(12:0/14:1(11Z)/18:1(11Z)/22:1(9Z))
2-MLCL(16:0/16:0/16:0/0:0) => CL(12:0/14:1(11Z)/18:1(11Z)/24:0)
2-MLCL(16:0/16:0/16:0/0:0) => CL(12:0/14:1(11Z)/18:1(11Z)/24:1(11Z))
2-MLCL(16:0/16:0/16:0/0:0) => CL(12:0/14:1(11Z)/18:1(11Z)/24:1(9Z))
2-MLCL(16:0/16:0/16:0/0:0) => CL(12:0/14:1(11Z)/18:1(11Z)/26:0)
2-MLCL(16:0/16:0/16:0/0:0) => CL(12:0/14:1(11Z)/18:1(11Z)/26:1(11Z))
2-MLCL(16:0/16:0/16:0/0:0) => CL(12:0/14:1(11Z)/18:1(11Z)/26:1(9Z))
2-MLCL(16:0/16:0/16:0/0:0) => CL(12:0/14:1(11Z)/18:1(11Z)/28:0)
2-MLCL(16:0/16:0/16:0/0:0) => CL(12:0/14:1(11Z)/18:1(11Z)/28:1(11Z))
2-MLCL(16:0/16:0/16:0/0:0) => CL(12:0/14:1(11Z)/18:1(11Z)/28:1(9Z))
2-MLCL(16:0/16:0/16:0/0:0) => CL(12:0/14:1(11Z)/18:1(9Z)/18:1(11Z))
2-MLCL(16:0/16:0/16:0/0:0) => CL(12:0/14:1(11Z)/18:1(9Z)/18:1(9Z))
2-MLCL(16:0/16:0/16:0/0:0) => CL(12:0/14:1(11Z)/18:1(9Z)/20:0)
2-MLCL(16:0/16:0/16:0/0:0) => CL(12:0/14:1(11Z)/18:1(9Z)/20:1(11Z))
2-MLCL(16:0/16:0/16:0/0:0) => CL(12:0/14:1(11Z)/18:1(9Z)/20:1(13Z))
2-MLCL(16:0/16:0/16:0/0:0) => CL(12:0/14:1(11Z)/18:1(9Z)/22:0)
2-MLCL(16:0/16:0/16:0/0:0) => CL(12:0/14:1(11Z)/18:1(9Z)/22:1(11Z))
2-MLCL(16:0/16:0/16:0/0:0) => CL(12:0/14:1(11Z)/18:1(9Z)/22:1(9Z))
2-MLCL(16:0/16:0/16:0/0:0) => CL(12:0/14:1(11Z)/18:1(9Z)/24:0)
2-MLCL(16:0/16:0/16:0/0:0) => CL(12:0/14:1(11Z)/18:1(9Z)/24:1(11Z))
2-MLCL(16:0/16:0/16:0/0:0) => CL(12:0/14:1(11Z)/18:1(9Z)/24:1(9Z))
2-MLCL(16:0/16:0/16:0/0:0) => CL(12:0/14:1(11Z)/18:1(9Z)/26:0)
2-MLCL(16:0/16:0/16:0/0:0) => CL(12:0/14:1(11Z)/18:1(9Z)/26:1(11Z))
2-MLCL(16:0/16:0/16:0/0:0) => CL(12:0/14:1(11Z)/18:1(9Z)/26:1(9Z))
2-MLCL(16:0/16:0/16:0/0:0) => CL(12:0/14:1(11Z)/18:1(9Z)/28:0)
2-MLCL(16:0/16:0/16:0/0:0) => CL(12:0/14:1(11Z)/18:1(9Z)/28:1(11Z))
2-MLCL(16:0/16:0/16:0/0:0) => CL(12:0/14:1(11Z)/18:1(9Z)/28:1(9Z))
2-MLCL(16:0/16:0/16:0/0:0) => CL(12:0/14:1(11Z)/20:0/20:0)
2-MLCL(16:0/16:0/16:0/0:0) => CL(12:0/14:1(11Z)/20:0/20:1(11Z))
2-MLCL(16:0/16:0/16:0/0:0) => CL(12:0/14:1(11Z)/20:0/20:1(13Z))
2-MLCL(16:0/16:0/16:0/0:0) => CL(12:0/14:1(11Z)/20:0/22:0)
2-MLCL(16:0/16:0/16:0/0:0) => CL(12:0/14:1(11Z)/20:0/22:1(11Z))
2-MLCL(16:0/16:0/16:0/0:0) => CL(12:0/14:1(11Z)/20:0/22:1(9Z))
2-MLCL(16:0/16:0/16:0/0:0) => CL(12:0/14:1(11Z)/20:0/24:0)
2-MLCL(16:0/16:0/16:0/0:0) => CL(12:0/14:1(11Z)/20:0/24:1(11Z))
2-MLCL(16:0/16:0/16:0/0:0) => CL(12:0/14:1(11Z)/20:0/24:1(9Z))
2-MLCL(16:0/16:0/16:0/0:0) => CL(12:0/14:1(11Z)/20:0/26:0)
2-MLCL(16:0/16:0/16:0/0:0) => CL(12:0/14:1(11Z)/20:0/26:1(11Z))
2-MLCL(16:0/16:0/16:0/0:0) => CL(12:0/14:1(11Z)/20:0/26:1(9Z))
2-MLCL(16:0/16:0/16:0/0:0) => CL(12:0/14:1(11Z)/20:1(11Z)/20:1(11Z))
2-MLCL(16:0/16:0/16:0/0:0) => CL(12:0/14:1(11Z)/20:1(11Z)/20:1(13Z))
2-MLCL(16:0/16:0/16:0/0:0) => CL(12:0/14:1(11Z)/20:1(11Z)/22:0)
2-MLCL(16:0/16:0/16:0/0:0) => CL(12:0/14:1(11Z)/20:1(11Z)/22:1(11Z))
2-MLCL(16:0/16:0/16:0/0:0) => CL(12:0/14:1(11Z)/20:1(11Z)/22:1(9Z))
2-MLCL(16:0/16:0/16:0/0:0) => CL(12:0/14:1(11Z)/20:1(11Z)/24:0)
2-MLCL(16:0/16:0/16:0/0:0) => CL(12:0/14:1(11Z)/20:1(11Z)/24:1(11Z))
2-MLCL(16:0/16:0/16:0/0:0) => CL(12:0/14:1(11Z)/20:1(11Z)/24:1(9Z))
2-MLCL(16:0/16:0/16:0/0:0) => CL(12:0/14:1(11Z)/20:1(11Z)/26:1(11Z))
2-MLCL(16:0/16:0/16:0/0:0) => CL(12:0/14:1(11Z)/20:1(11Z)/26:1(9Z))
2-MLCL(16:0/16:0/16:0/0:0) => CL(12:0/14:1(11Z)/20:1(13Z)/20:1(11Z))
2-MLCL(16:0/16:0/16:0/0:0) => CL(12:0/14:1(11Z)/20:1(13Z)/20:1(13Z))
2-MLCL(16:0/16:0/16:0/0:0) => CL(12:0/14:1(11Z)/20:1(13Z)/22:0)
2-MLCL(16:0/16:0/16:0/0:0) => CL(12:0/14:1(11Z)/20:1(13Z)/22:1(11Z))
2-MLCL(16:0/16:0/16:0/0:0) => CL(12:0/14:1(11Z)/20:1(13Z)/22:1(9Z))
2-MLCL(16:0/16:0/16:0/0:0) => CL(12:0/14:1(11Z)/20:1(13Z)/24:0)
2-MLCL(16:0/16:0/16:0/0:0) => CL(12:0/14:1(11Z)/20:1(13Z)/24:1(11Z))
2-MLCL(16:0/16:0/16:0/0:0) => CL(12:0/14:1(11Z)/20:1(13Z)/26:0)
2-MLCL(16:0/16:0/16:0/0:0) => CL(12:0/14:1(11Z)/20:1(13Z)/26:1(11Z))
2-MLCL(16:0/16:0/16:0/0:0) => CL(12:0/14:1(11Z)/20:1(13Z)/26:1(9Z))
2-MLCL(16:0/16:0/16:0/0:0) => CL(12:0/14:1(11Z)/22:0/22:0)
2-MLCL(16:0/16:0/16:0/0:0) => CL(12:0/14:1(11Z)/22:0/22:1(11Z))
2-MLCL(16:0/16:0/16:0/0:0) => CL(12:0/14:1(11Z)/22:0/22:1(9Z))
2-MLCL(16:0/16:0/16:0/0:0) => CL(12:0/14:1(11Z)/22:0/24:0)
2-MLCL(16:0/16:0/16:0/0:0) => CL(12:0/14:1(11Z)/22:0/24:1(11Z))
2-MLCL(16:0/16:0/16:0/0:0) => CL(12:0/14:1(11Z)/22:0/24:1(9Z))
2-MLCL(16:0/16:0/16:0/0:0) => CL(12:0/14:1(11Z)/22:1(11Z)/22:1(11Z))
2-MLCL(16:0/16:0/16:0/0:0) => CL(12:0/14:1(11Z)/22:1(11Z)/22:1(9Z))
2-MLCL(16:0/16:0/16:0/0:0) => CL(12:0/14:1(11Z)/22:1(11Z)/24:0)
2-MLCL(16:0/16:0/16:0/0:0) => CL(12:0/14:1(11Z)/22:1(11Z)/24:1(11Z))
2-MLCL(16:0/16:0/16:0/0:0) => CL(12:0/14:1(11Z)/22:1(11Z)/24:1(9Z))
2-MLCL(16:0/16:0/16:0/0:0) => CL(12:0/14:1(11Z)/22:1(9Z)/22:1(11Z))
2-MLCL(16:0/16:0/16:0/0:0) => CL(12:0/14:1(11Z)/22:1(9Z)/22:1(9Z))
2-MLCL(16:0/16:0/16:0/0:0) => CL(12:0/14:1(11Z)/22:1(9Z)/24:0)
2-MLCL(16:0/16:0/16:0/0:0) => CL(12:0/14:1(11Z)/22:1(9Z)/24:1(11Z))
2-MLCL(16:0/16:0/16:0/0:0) => CL(12:0/14:1(11Z)/22:1(9Z)/24:1(9Z))
2-MLCL(16:0/16:0/16:0/0:0) => CL(12:0/14:1(11Z)/23:1(11Z)/23:1(11Z))
2-MLCL(16:0/16:0/16:0/0:0) => CL(12:0/14:1(11Z)/23:1(11Z)/23:1(9Z))
2-MLCL(16:0/16:0/16:0/0:0) => CL(12:0/14:1(11Z)/23:1(9Z)/23:1(11Z))
2-MLCL(16:0/16:0/16:0/0:0) => CL(12:0/14:1(11Z)/23:1(9Z)/23:1(9Z))
2-MLCL(16:0/16:0/16:0/0:0) => CL(12:0/14:1(9Z)/14:1(11Z)/20:0)
2-MLCL(16:0/16:0/16:0/0:0) => CL(12:0/14:1(9Z)/14:1(11Z)/20:1(11Z))
2-MLCL(16:0/16:0/16:0/0:0) => CL(12:0/14:1(9Z)/14:1(11Z)/20:1(13Z))
2-MLCL(16:0/16:0/16:0/0:0) => CL(12:0/14:1(9Z)/14:1(11Z)/22:0)
2-MLCL(16:0/16:0/16:0/0:0) => CL(12:0/14:1(9Z)/14:1(11Z)/22:1(11Z))
2-MLCL(16:0/16:0/16:0/0:0) => CL(12:0/14:1(9Z)/14:1(11Z)/22:1(9Z))
2-MLCL(16:0/16:0/16:0/0:0) => CL(12:0/14:1(9Z)/14:1(11Z)/24:0)
2-MLCL(16:0/16:0/16:0/0:0) => CL(12:0/14:1(9Z)/14:1(11Z)/24:1(11Z))
2-MLCL(16:0/16:0/16:0/0:0) => CL(12:0/14:1(9Z)/14:1(11Z)/24:1(9Z))
2-MLCL(16:0/16:0/16:0/0:0) => CL(12:0/14:1(9Z)/14:1(11Z)/26:0)
2-MLCL(16:0/16:0/16:0/0:0) => CL(12:0/14:1(9Z)/14:1(11Z)/26:1(11Z))
2-MLCL(16:0/16:0/16:0/0:0) => CL(12:0/14:1(9Z)/14:1(11Z)/26:1(9Z))
2-MLCL(16:0/16:0/16:0/0:0) => CL(12:0/14:1(9Z)/14:1(11Z)/28:0)
2-MLCL(16:0/16:0/16:0/0:0) => CL(12:0/14:1(9Z)/14:1(11Z)/28:1(11Z))
2-MLCL(16:0/16:0/16:0/0:0) => CL(12:0/14:1(9Z)/14:1(11Z)/28:1(9Z))
2-MLCL(16:0/16:0/16:0/0:0) => CL(12:0/14:1(9Z)/14:1(11Z)/30:0)
2-MLCL(12:0/14:1(9Z)/14:1(9Z)/0:0) => CL(12:0/14:1(9Z)/14:1(9Z)/20:0)
2-MLCL(12:0/14:1(9Z)/14:1(9Z)/0:0) => CL(12:0/14:1(9Z)/14:1(9Z)/20:1(11Z))
2-MLCL(12:0/14:1(9Z)/14:1(9Z)/0:0) => CL(12:0/14:1(9Z)/14:1(9Z)/20:1(13Z))
2-MLCL(12:0/14:1(9Z)/14:1(9Z)/0:0) => CL(12:0/14:1(9Z)/14:1(9Z)/22:0)
2-MLCL(12:0/14:1(9Z)/14:1(9Z)/0:0) => CL(12:0/14:1(9Z)/14:1(9Z)/22:1(11Z))
2-MLCL(12:0/14:1(9Z)/14:1(9Z)/0:0) => CL(12:0/14:1(9Z)/14:1(9Z)/22:1(9Z))
2-MLCL(12:0/14:1(9Z)/14:1(9Z)/0:0) => CL(12:0/14:1(9Z)/14:1(9Z)/24:0)
2-MLCL(12:0/14:1(9Z)/14:1(9Z)/0:0) => CL(12:0/14:1(9Z)/14:1(9Z)/24:1(11Z))
2-MLCL(12:0/14:1(9Z)/14:1(9Z)/0:0) => CL(12:0/14:1(9Z)/14:1(9Z)/24:1(9Z))
2-MLCL(12:0/14:1(9Z)/14:1(9Z)/0:0) => CL(12:0/14:1(9Z)/14:1(9Z)/26:0)
2-MLCL(12:0/14:1(9Z)/14:1(9Z)/0:0) => CL(12:0/14:1(9Z)/14:1(9Z)/26:1(11Z))
2-MLCL(12:0/14:1(9Z)/14:1(9Z)/0:0) => CL(12:0/14:1(9Z)/14:1(9Z)/26:1(9Z))
2-MLCL(12:0/14:1(9Z)/14:1(9Z)/0:0) => CL(12:0/14:1(9Z)/14:1(9Z)/28:0)
2-MLCL(12:0/14:1(9Z)/14:1(9Z)/0:0) => CL(12:0/14:1(9Z)/14:1(9Z)/28:1(11Z))
2-MLCL(12:0/14:1(9Z)/14:1(9Z)/0:0) => CL(12:0/14:1(9Z)/14:1(9Z)/28:1(9Z))
2-MLCL(12:0/14:1(9Z)/14:1(9Z)/0:0) => CL(12:0/14:1(9Z)/14:1(9Z)/30:0)
2-MLCL(16:0/16:0/16:0/0:0) => CL(12:0/14:1(9Z)/15:0/23:1(11Z))
2-MLCL(16:0/16:0/16:0/0:0) => CL(12:0/14:1(9Z)/15:0/23:1(9Z))
2-MLCL(16:0/16:0/16:0/0:0) => CL(12:0/14:1(9Z)/15:0/25:0)
2-MLCL(16:0/16:0/16:0/0:0) => CL(12:0/14:1(9Z)/15:0/25:1(11Z))
2-MLCL(16:0/16:0/16:0/0:0) => CL(12:0/14:1(9Z)/15:0/25:1(9Z))
2-MLCL(16:0/16:0/16:0/0:0) => CL(12:0/14:1(9Z)/15:0/27:0)
2-MLCL(16:0/16:0/16:0/0:0) => CL(12:0/14:1(9Z)/15:0/27:1(11Z))
2-MLCL(16:0/16:0/16:0/0:0) => CL(12:0/14:1(9Z)/15:0/27:1(9Z))
2-MLCL(16:0/16:0/16:0/0:0) => CL(12:0/14:1(9Z)/15:0/29:0)
2-MLCL(16:0/16:0/16:0/0:0) => CL(12:0/14:1(9Z)/15:1(11Z)/23:1(11Z))
2-MLCL(16:0/16:0/16:0/0:0) => CL(12:0/14:1(9Z)/15:1(11Z)/23:1(9Z))
2-MLCL(16:0/16:0/16:0/0:0) => CL(12:0/14:1(9Z)/15:1(11Z)/25:0)
2-MLCL(16:0/16:0/16:0/0:0) => CL(12:0/14:1(9Z)/15:1(11Z)/25:1(11Z))
2-MLCL(16:0/16:0/16:0/0:0) => CL(12:0/14:1(9Z)/15:1(11Z)/25:1(9Z))
2-MLCL(16:0/16:0/16:0/0:0) => CL(12:0/14:1(9Z)/15:1(11Z)/27:0)
2-MLCL(16:0/16:0/16:0/0:0) => CL(12:0/14:1(9Z)/15:1(11Z)/27:1(11Z))
2-MLCL(16:0/16:0/16:0/0:0) => CL(12:0/14:1(9Z)/15:1(11Z)/27:1(9Z))
2-MLCL(16:0/16:0/16:0/0:0) => CL(12:0/14:1(9Z)/15:1(11Z)/29:0)
2-MLCL(16:0/16:0/16:0/0:0) => CL(12:0/14:1(9Z)/15:1(9Z)/23:1(11Z))
2-MLCL(16:0/16:0/16:0/0:0) => CL(12:0/14:1(9Z)/15:1(9Z)/23:1(9Z))
2-MLCL(16:0/16:0/16:0/0:0) => CL(12:0/14:1(9Z)/15:1(9Z)/25:0)
2-MLCL(16:0/16:0/16:0/0:0) => CL(12:0/14:1(9Z)/15:1(9Z)/25:1(11Z))
2-MLCL(16:0/16:0/16:0/0:0) => CL(12:0/14:1(9Z)/15:1(9Z)/25:1(9Z))
2-MLCL(16:0/16:0/16:0/0:0) => CL(12:0/14:1(9Z)/15:1(9Z)/27:0)
2-MLCL(16:0/16:0/16:0/0:0) => CL(12:0/14:1(9Z)/15:1(9Z)/27:1(11Z))
2-MLCL(16:0/16:0/16:0/0:0) => CL(12:0/14:1(9Z)/15:1(9Z)/27:1(9Z))
2-MLCL(16:0/16:0/16:0/0:0) => CL(12:0/14:1(9Z)/15:1(9Z)/29:0)
2-MLCL(12:0/14:1(9Z)/16:0/0:0) => CL(12:0/14:1(9Z)/16:0/18:0)
2-MLCL(12:0/14:1(9Z)/16:0/0:0) => CL(12:0/14:1(9Z)/16:0/18:1(11Z))
2-MLCL(12:0/14:1(9Z)/16:0/0:0) => CL(12:0/14:1(9Z)/16:0/18:1(9Z))
2-MLCL(12:0/14:1(9Z)/16:0/0:0) => CL(12:0/14:1(9Z)/16:0/20:0)
2-MLCL(12:0/14:1(9Z)/16:0/0:0) => CL(12:0/14:1(9Z)/16:0/20:1(11Z))
2-MLCL(12:0/14:1(9Z)/16:0/0:0) => CL(12:0/14:1(9Z)/16:0/20:1(13Z))
2-MLCL(12:0/14:1(9Z)/16:0/0:0) => CL(12:0/14:1(9Z)/16:0/22:0)
2-MLCL(12:0/14:1(9Z)/16:0/0:0) => CL(12:0/14:1(9Z)/16:0/22:1(11Z))
2-MLCL(12:0/14:1(9Z)/16:0/0:0) => CL(12:0/14:1(9Z)/16:0/22:1(9Z))
2-MLCL(12:0/14:1(9Z)/16:0/0:0) => CL(12:0/14:1(9Z)/16:0/24:0)
2-MLCL(12:0/14:1(9Z)/16:0/0:0) => CL(12:0/14:1(9Z)/16:0/24:1(11Z))
2-MLCL(12:0/14:1(9Z)/16:0/0:0) => CL(12:0/14:1(9Z)/16:0/24:1(9Z))
2-MLCL(12:0/14:1(9Z)/16:0/0:0) => CL(12:0/14:1(9Z)/16:0/26:0)
2-MLCL(12:0/14:1(9Z)/16:0/0:0) => CL(12:0/14:1(9Z)/16:0/26:1(11Z))
2-MLCL(12:0/14:1(9Z)/16:0/0:0) => CL(12:0/14:1(9Z)/16:0/26:1(9Z))
2-MLCL(12:0/14:1(9Z)/16:0/0:0) => CL(12:0/14:1(9Z)/16:0/28:0)
2-MLCL(12:0/14:1(9Z)/16:0/0:0) => CL(12:0/14:1(9Z)/16:0/28:1(11Z))
2-MLCL(12:0/14:1(9Z)/16:0/0:0) => CL(12:0/14:1(9Z)/16:0/28:1(9Z))
2-MLCL(12:0/14:1(9Z)/16:0/0:0) => CL(12:0/14:1(9Z)/16:0/30:0)
2-MLCL(16:0/16:0/16:0/0:0) => CL(12:0/14:1(9Z)/16:1(11Z)/18:0)
2-MLCL(16:0/16:0/16:0/0:0) => CL(12:0/14:1(9Z)/16:1(11Z)/18:1(11Z))